Candidate Homo sapiens genes, from OCR of the figure and alias matching: PKM, PC, MDH2, MTOR, GOT1, GOT2, MDH1, SLC25A11, SLC25A12, ME1, SLC25A1, ACLY, GPD1, GPD2, IDH1, IDH2

Caption: Proposed glucose-sensitive metabolic cycles in functionally mature beta cells. The metabolic processing of glucose into TCA cycle intermediates with the resultant oxidative phosphorylation pathway is a core component of canonical GSIS. However, the processing of TCA-derived metabolites throughout a multitude of mitochondrial–cytosolic cycling reactions have also been shown to be a component of mature beta cell function. Genes that form core components of each cycle are shown in boxes outlined in the colour of the relevant cycle. Glycolytic intermediates may also act in the regulation of glucose-sensitive metabolism, together with interactions with elements of cellular energy-sensing machinery. F-1,6-BP, fructose 1,6-bisphosphate; DHAP, dihydroxyacetone phosphate; PEP, phosphoenolpyruvate; αKG, α-ketoglutarate. This figure is available as part of a downloadable slideset
Paper: Maturation of beta cells: lessons from in vivo and in vitro models. Tom Barsby, et al. Diabetologia. 2022;65(6):917-930. PMC9076740, F2
Pathway figure: Maturation of beta cells: lessons from in vivo and in vitro models
